Reaction: diphosphate + (3E,7E)-Dolathalia-3,7,11-triene = (2E,6E,10E)-geranylgeranyl diphosphate
Mass and charge balanced.
Compounds:
- diphosphate (MNXM11; chebi:33019), HO7P2, charge -3, SMILES [H]OP(=O)([O-])OP(=O)([O-])[O-]
- (3E,7E)-Dolathalia-3,7,11-triene (MNXM814671; keggC:C21688), C20H32, charge 0, SMILES C/C1=C\C[C@@]2(C)CCC(C)(C)C=C2CC/C(C)=C/CC1
- (2E,6E,10E)-geranylgeranyl diphosphate (MNXM728266; chebi:58756), C20H33O7P2, charge -3, SMILES CC(C)=CCC/C(C)=C/CC/C(C)=C/CC/C(C)=C/COP(=O)([O-])OP(=O)([O-])[O-]

The same reaction in each source database:
- KEGG: Geranylgeranyl diphosphate <=> (3E,7E)-Dolathalia-3,7,11-triene + Diphosphate
- MetaCyc: geranylgeranyl diphosphate => (3E,7E)-dolathalia-3,7,11-triene + diphosphate
- Rhea: (2E,6E,10E)-geranylgeranyl diphosphate = (3E,7E)-dolathalia-3,7,11-triene + diphosphate
- ModelSEED: Geranylgeranyl diphosphate = PPi + H+ + (3E,7E)-dolathalia-3,7,11-triene

Names: geranylgeranyl-diphosphate diphosphate-lyase [cyclizing, (3E,7E)-dolathalia-3,7,11-triene-forming]; dolathalia-3,7,11-triene synthase
EC numbers: 4.2.3.168 (dolathalia-3,7,11-triene synthase)
Source identifiers: KEGG R11833, MetaCyc RXN-18812, Rhea 54040, ModelSEED rxn47937
MetaNetX MNXR170196
